Selenocysteinyl-tRNA(Sec) biosynthesis in Shigella boydii serotype 4 (strain Sb227)

Class: Aminoacyl-tRNA biosynthesis

Sub-pathway: L-seryl-tRNA(Sec) from L-serine and tRNA(Sec)
Step 1 of 1: Serine--tRNA ligase, gene serS (SBO_0826), UniProt Q323L0, EC 6.1.1.11
  tRNA(Ser) + L-serine + ATP = L-seryl-tRNA(Ser) + AMP + diphosphate + H(+) [RHEA:12292]
  tRNA(Sec) + L-serine + ATP = L-seryl-tRNA(Sec) + AMP + diphosphate + H(+) [RHEA:42580]
  Location: Cytoplasm
  Function: Catalyzes the attachment of serine to tRNA(Ser). Is also able to aminoacylate tRNA(Sec) with serine, to form the misacylated tRNA L-seryl-tRNA(Sec), which will be further converted into selenocysteinyl-tRNA(Sec).
  Evidence for the pathway: by sequence model

Sub-pathway: selenocysteinyl-tRNA(Sec) from L-seryl-tRNA(Sec) (bacterial route)
Step 1 of 1: L-seryl-tRNA(Sec) selenium transferase, gene selA (SBO_3591), UniProt Q31V36, EC 2.9.1.1
  L-seryl-tRNA(Sec) + selenophosphate + H(+) = L-selenocysteinyl-tRNA(Sec) + phosphate [RHEA:22728]
  Cofactors: pyridoxal 5'-phosphate
  Location: Cytoplasm
  Function: Converts seryl-tRNA(Sec) to selenocysteinyl-tRNA(Sec) required for selenoprotein biosynthesis.
  Evidence for the pathway: by sequence model
